# D-pinitol:NADP+ oxidoreductase
KEGG reaction R03498

Equation:
D-Pinitol + NADP+ <=> 2D-5-O-Methyl-2,3,5/4,6-pentahydroxycyclohexanone + NADPH + H+

Compounds:
NADPH (C00005, C21H30N7O17P3)
NADP+ (C00006, C21H29N7O17P3)
H+ (C00080, H)
2D-5-O-Methyl-2,3,5/4,6-pentahydroxycyclohexanone (C01295, C7H12O6)
D-Pinitol (C03844, C7H14O6)

Substrate-product pairs:
NADPH / NADP+ (RC00001)
2D-5-O-Methyl-2,3,5/4,6-pentahydroxycyclohexanone / D-Pinitol (RC00182)

Enzymes:
D-pinitol dehydrogenase (EC 1.1.1.142)

Cross-references:
RHEA: 20440
